MNXR169018: reaction in the MetaNetX namespace

Reaction: oxidized [electron-transfer flavoprotein] + tetracosanoyl-CoA = reduced [electron-transfer flavoprotein] + (2E)-tetracosenoyl-CoA
Not balanced or not checked.
Compounds:
- oxidized [electron-transfer flavoprotein] (MNXM1090203; rheaG:10685)
- tetracosanoyl-CoA (MNXM1104012; chebi:65052), C45H78N7O17P3S, charge -4, SMILES CCCCCCCCCCCCCCCCCCCCCCCC(=O)SCCNC(=O)CCNC(=O)[C@H](O)C(C)(C)COP(=O)([O-])OP(=O)([O-])OC[C@H]1O[C@@H](N2C=NC3=C2N=CN=C3N)[C@H](O)[C@@H]1OP(=O)([O-])[O-]
- reduced [electron-transfer flavoprotein] (MNXM1090204; rheaG:10686)
- (2E)-tetracosenoyl-CoA (MNXM165192; chebi:74693), C45H76N7O17P3S, charge -4, SMILES CCCCCCCCCCCCCCCCCCCCC/C=C/C(=O)SCCNC(=O)CCNC(=O)[C@H](O)C(C)(C)COP(=O)([O-])OP(=O)([O-])OC[C@H]1O[C@@H](N2C=NC3=C2N=CN=C3N)[C@H](O)[C@@H]1OP(=O)([O-])[O-]

The same reaction in each source database:
- Rhea 47232: tetracosanoyl-CoA + oxidized [electron-transfer flavoprotein] + H(+) = (2E)-tetracosenoyl-CoA + reduced [electron-transfer flavoprotein]
